Regulon: AscG regulon
Organism: Serratia proteamaculans 568
Source: RegPrecise 3
Regulator type: Transcription factor
Regulation mode: repressor
Size: 6 genes in 3 operons
Method: comparative genomics reconstruction; positions are relative to the first gene's start codon
Biological process: Beta-glucosides utilization; Cellobiose utilization
Effector: Cellobiose-6-phosphate; Beta-glucoside-6-phosphate
Regulator family: LacI
Regulator locus tag: Spro_0577
Regulog: AscG - Enterobacteriales

Regulated operons:
- bglE-bglF-bglG. Sites: CCCTGCAACCGGTTACTGAA at -99 (score 4.9); TACTGAAACCGGTTGCTGTT at -86 (score 5.4). Genes: bglE (Spro_4224): PTS system, beta-glucoside-specific IIB component (EC 2.7.1.69); bglF (Spro_4223): PTS system, beta-glucoside-specific IIC component (EC 2.7.1.69); bglG (Spro_4222): PTS system, beta-glucoside-specific IIA component (EC 2.7.1.69).
- ascF-ascB. Site: TTGTGAAACCGGTTTCTTAT at -113 (score 5.8). Genes: ascF (Spro_0576): PTS system, arbutin-, cellobiose-, and salicin-specific IIBC component (EC 2.7.1.69); ascB (Spro_0575): 6-phospho-beta-glucosidase ascB (EC 3.2.1.86).
- ascG. Site: ATAAGAAACCGGTTTCACAA at -193 (score 6.5). Genes: ascG (Spro_0577): Transcriptional repressor of arbutine, salicine, cellibiose utilization, LacI family.
